Organism: Yersinia pestis (strain Pestoides F)

Sub-pathway: glycine from L-threonine
Step 1 of 2: L-threonine 3-dehydrogenase, gene tdh (YPDSF_3845), UniProt A4TSC6, EC 1.1.1.103
  L-threonine + NAD(+) = (2S)-2-amino-3-oxobutanoate + NADH + H(+) [RHEA:13161]
  Cofactors: Zn(2+)
  Location: Cytoplasm
  Evidence for the pathway: by sequence model

Pathway: L-threonine degradation via oxydo-reductase pathway (amino-acid degradation) in Yersinia pestis (strain Pestoides F).
